Protoporphyrin-IX biosynthesis in Pseudomonas aeruginosa (strain ATCC 15692 / DSM 22644 / CIP 104116 / JCM 14847 / LMG 12228 / 1C / PRS 101 / PAO1)

Class: Porphyrin-containing compound metabolism

Sub-pathway: 5-aminolevulinate from L-glutamyl-tRNA(Glu)
Step 1 of 2: Glutamyl-tRNA reductase, gene hemA (PA4666), UniProt P42807, EC 1.2.1.70
  (S)-4-amino-5-oxopentanoate + tRNA(Glu) + NADP(+) = L-glutamyl-tRNA(Glu) + NADPH + H(+) [RHEA:12344]
  Function: Catalyzes the NADPH-dependent reduction of glutamyl-tRNA(Glu) to glutamate 1-semialdehyde (GSA).
  Evidence for the pathway: by sequence model
Step 2 of 2: Glutamate-1-semialdehyde 2,1-aminomutase, gene hemL (PA3977), UniProt P48247, EC 5.4.3.8
  (S)-4-amino-5-oxopentanoate = 5-aminolevulinate [RHEA:14265]
  Cofactors: pyridoxal 5'-phosphate
  Location: Cytoplasm

Sub-pathway: coproporphyrinogen-III from 5-aminolevulinate
Step 1 of 4: Delta-aminolevulinic acid dehydratase, gene hemB (PA5243), UniProt Q59643, EC 4.2.1.24
  2 5-aminolevulinate = porphobilinogen + 2 H2O + H(+) [RHEA:24064] PMID:16819823
  Cofactors: Mg(2+)
  Regulation: Stimulated by magnesium ions.
  Function: Catalyzes an early step in the biosynthesis of tetrapyrroles. Binds two molecules of 5-aminolevulinate per subunit, each at a distinct site, and catalyzes their condensation to form porphobilinogen (By similarity).
Step 2 of 4: Porphobilinogen deaminase, gene hemC (PA5260), UniProt Q60169, EC 2.5.1.61
  4 porphobilinogen + H2O = hydroxymethylbilane + 4 NH4(+) [RHEA:13185]
  Cofactors: dipyrromethane
  Function: Tetrapolymerization of the monopyrrole PBG into the hydroxymethylbilane pre-uroporphyrinogen in several discrete steps.
Step 3 of 4: Uroporphyrinogen-III synthase, gene hemD (PA5259), UniProt P48246, EC 4.2.1.75
  hydroxymethylbilane = uroporphyrinogen III + H2O [RHEA:18965]
  Function: Catalyzes cyclization of the linear tetrapyrrole, hydroxymethylbilane, to the macrocyclic uroporphyrinogen III.
Step 4 of 4: Uroporphyrinogen decarboxylase, gene hemE (PA5034), UniProt P95458, EC 4.1.1.37
  uroporphyrinogen III + 4 H(+) = coproporphyrinogen III + 4 CO2 [RHEA:19865]
  Location: Cytoplasm
  Evidence for the pathway: by sequence model

Sub-pathway: protoporphyrinogen-IX from coproporphyrinogen-III (AdoMet route)
Step 1 of 1: Oxygen-independent coproporphyrinogen III oxidase, gene hemN (PA1546), UniProt P77915, EC 1.3.98.3
  coproporphyrinogen III + 2 S-adenosyl-L-methionine = protoporphyrinogen IX + 2 5'-deoxyadenosine + 2 L-methionine + 2 CO2 [RHEA:15425]
  Cofactors: [4Fe-4S] cluster
  Location: Cytoplasm
  Function: Involved in the heme biosynthesis. Catalyzes the anaerobic oxidative decarboxylation of propionate groups of rings A and B of coproporphyrinogen III to yield the vinyl groups in protoporphyrinogen IX.

Sub-pathway: protoporphyrinogen-IX from coproporphyrinogen-III (O2 route)
Step 1 of 1: Oxygen-dependent coproporphyrinogen-III oxidase, gene hemF (PA0024), UniProt P43898, EC 1.3.3.3
  coproporphyrinogen III + O2 + 2 H(+) = protoporphyrinogen IX + 2 CO2 + 2 H2O [RHEA:18257]
  Cofactors: a divalent metal cation
  Location: Cytoplasm
  Function: Involved in the heme biosynthesis. Catalyzes the aerobic oxidative decarboxylation of propionate groups of rings A and B of coproporphyrinogen-III to yield the vinyl groups in protoporphyrinogen-IX.
  Evidence for the pathway: by sequence model
